MNXR99822: Beta-N-acetylglucosaminylglycopeptide beta-1,4-galactosyltransferase

Reaction: 2 UDP + {[galactosyl-(1,4)-N-Acetyl-glucosaminyl-(1,2)-mannosyl-(1,3)-],[N-acetyl-glucosaminyl-(1,2)-mannosyl-(1,6)-]mannosyl-(1,4)-N-acetyl-glucosaminyl-(1,4)-[fucosyl-(1,6)]-N-acetyl-glucosaminyl}asparagine = N(4)-{N-acetyl-beta-D-glucosaminyl-(1->2)-alpha-D-mannosyl-(1->3)-[N-acetyl-beta-D-glucosaminyl-(1->2)-alpha-D-mannosyl-(1->6)]-beta-D-mannosyl-(1->4)-N-acetyl-beta-D-glucosaminyl-(1->4)-[alpha-L-fucosyl-(1->6)]-N-acetyl-beta-D-glucosaminyl}-L-asparagine + 2 UDP-alpha-D-galactose
Not balanced or not checked.
Compounds:
- UDP (MNXM1102128; chebi:58223), C9H11N2O12P2, charge -3, SMILES O=C1C=CN([C@@H]2O[C@H](COP(=O)([O-])OP(=O)([O-])[O-])[C@@H](O)[C@H]2O)C(=O)N1
- {[galactosyl-(1,4)-N-Acetyl-glucosaminyl-(1,2)-mannosyl-(1,3)-],[N-acetyl-glucosaminyl-(1,2)-mannosyl-(1,6)-]mannosyl-(1,4)-N-acetyl-glucosaminyl-(1,4)-[fucosyl-(1,6)]-N-acetyl-glucosaminyl}asparagine (MNXM9246; biggM:l2fn2m2masn)
- N(4)-{N-acetyl-beta-D-glucosaminyl-(1->2)-alpha-D-mannosyl-(1->3)-[N-acetyl-beta-D-glucosaminyl-(1->2)-alpha-D-mannosyl-(1->6)]-beta-D-mannosyl-(1->4)-N-acetyl-beta-D-glucosaminyl-(1->4)-[alpha-L-fucosyl-(1->6)]-N-acetyl-beta-D-glucosaminyl}-L-asparagine (MNXM1103564; chebi:32984), C60H100N6O42, charge 0, SMILES CC(=O)N[C@@H]1[C@@H](O)[C@H](O[C@@H]2O[C@H](CO)[C@@H](O[C@@H]3O[C@H](CO[C@H]4O[C@H](CO)[C@@H](O)[C@H](O)[C@@H]4O[C@@H]4O[C@H](CO)[C@@H](O)[C@H](O)[C@H]4NC(C)=O)[C@@H](O)[C@H](O[C@H]4O[C@H](CO)[C@@H](O)[C@H](O)[C@@H]4O[C@@H]4O[C@H](CO)[C@@H](O)[C@H](O)[C@H]4NC(C)=O)[C@@H]3O)[C@H](O)[C@H]2NC(C)=O)[C@@H](CO[C@@H]2O[C@@H](C)[C@@H](O)[C@@H](O)[C@@H]2O)O[C@H]1NC(=O)C[C@H](N)C(=O)O
- UDP-alpha-D-galactose (MNXM1104754; chebi:66914), C15H22N2O17P2, charge -2, SMILES O=C1C=CN([C@@H]2O[C@H](COP(=O)([O-])OP(=O)([O-])O[C@H]3O[C@H](CO)[C@H](O)[C@H](O)[C@H]3O)[C@@H](O)[C@H]2O)C(=O)N1

The same reaction in each source database:
- BiGG G14Tg (Beta-N-acetylglucosaminylglycopeptide beta-1,4-galactosyltransferase): 2 H+ + {[galactosyl-(1,4)-N-Acetyl-glucosaminyl-(1,2)-mannosyl-(1,3)-],[N-acetyl-glucosaminyl-(1,2)-mannosyl-(1,6)-]mannosyl-(1,4)-N-acetyl-glucosaminyl-(1,4)-[fucosyl-(1,6)]-N-acetyl-glucosaminyl}asparagine + 2 UDP C9H11N2O12P2 = 2 UDPgalactose + N4-{N-Acetyl-beta-D-glucosaminyl-(1,2)-alpha-D-mannosyl-(1,3)-[N-acetyl-beta-D-glucosaminyl-(1,2)-alpha-D-mannosyl-(1,6)]-beta-D-mannosyl-(1,4)-N-acetyl-beta-D-glucosaminyl-(1,4)-[alpha-L-fucosyl-(1,6)]-N-acetyl-beta-D-glucosaminyl}asparagine
